Organism: Deinococcus-Thermus
Source: RegPrecise 3
Regulator type: RNA regulatory element
Genomes: Deinococcus radiodurans R1 (1 genes); Thermus thermophilus HB27 (1 genes); Deinococcus geothermalis DSM 11300 (1 genes); Thermus aquaticus Y51MC23 (1 genes); Deinococcus deserti VCD115 (1 genes)

Regulated gene orthologs, most conserved first:
- ileS (Isoleucyl-tRNA synthetase (EC 6.1.1.5)): 5 of 5 genomes (DR1335, TTC0702, Dgeo_1101, TaqDRAFT_4339, Deide_11660)

Regulog: T-box(Ile) - Deinococcus-Thermus
Biological process: Amino acid metabolism
Effector: Ile-tRNA
Regulator family: RF00230
